Causal activity model. Organism: Mus musculus.

1. activity of Lipa [mutant phenotype: PMID 33357458]
   occurs in: adipose tissue [PMID 33357458]
   is causally upstream of or within blood vessel endothelial cell differentiation [mutant phenotype: PMID 33357458]
2. activity of Lipa [mutant phenotype: PMID 33357458]
   occurs in: adipose tissue [PMID 33357458]
   is causally upstream of or within response to cold [mutant phenotype: PMID 33357458]
3. activity of Lipa [mutant phenotype: PMID 33357458]
   occurs in: adipose tissue [PMID 33357458]
   is causally upstream of or within endocytosis [mutant phenotype: PMID 33357458]
4. activity of Lipa [mutant phenotype: PMID 33357458]
   occurs in: endothelial cell [PMID 33357458]
   is causally upstream of or within endocytosis [mutant phenotype: PMID 33357458]
5. activity of Lipa [mutant phenotype: PMID 33357458]
   occurs in: endothelial cell [PMID 33357458]
   is causally upstream of or within triglyceride-rich lipoprotein particle clearance [mutant phenotype: PMID 33357458]
6. activity of Lipa [mutant phenotype: PMID 33357458]
   occurs in: adipose tissue [PMID 33357458]
   is causally upstream of or within gene expression [mutant phenotype: PMID 33357458]
7. activity of Lipa [mutant phenotype: PMID 33357458]
   is causally upstream of or within endosome to lysosome transport [mutant phenotype: PMID 33357458]
8. activity of Lipa [mutant phenotype: PMID 33357458]
   is causally upstream of or within lipoprotein catabolic process [mutant phenotype: PMID 33357458]
9. activity of Lipa [mutant phenotype: PMID 33357458]
   is causally upstream of or within endothelial cell proliferation [mutant phenotype: PMID 33357458]
10. activity of Lipa [mutant phenotype: PMID 33357458]
   is causally upstream of or within fat cell proliferation [mutant phenotype: PMID 33357458]
11. activity of Lipa [mutant phenotype: PMID 33357458]
   is causally upstream of or within respiratory burst involved in inflammatory response [mutant phenotype: PMID 33357458]

Gene products: Lipa

Model: Lipa mouse PMID:33357458